(2R,3S,4S)-Leucoanthocyanidin + 2-Oxoglutarate + Oxygen <=> (4S)- 2,3-Dehydroflavan-3,4-diol + Succinate + CO2 + H2O
KEGG reaction R11991

Equation:
(2R,3S,4S)-Leucoanthocyanidin + 2-Oxoglutarate + Oxygen <=> (4S)- 2,3-Dehydroflavan-3,4-diol + Succinate + CO2 + H2O

Compounds:
H2O (C00001, H2O)
Oxygen (C00007, O2)
CO2 (C00011, CO2)
2-Oxoglutarate (C00026, C5H6O5)
Succinate (C00042, C4H6O4)
(2R,3S,4S)-Leucoanthocyanidin (C21418, C15H14O3)
(4S)- 2,3-Dehydroflavan-3,4-diol (C21832)

Enzymes:
anthocyanidin synthase (EC 1.14.20.4)

Comment:
the first step of two-step reaction (see R11993, R11991+R11992)
